Pathway figure: Amyotrophic Lateral Sclerosis (ALS) and cytosolic DNA sensors
Paper: Cytosolic DNA sensors in neurodegenerative diseases: from physiological defenders to pathological culprits. Jiatian Xie, et al. EMBO Mol Med. 2024 Apr;16(4):678-699. PMC11018843, F4
Automatic matches of the figure's words to Homo sapiens gene names (unchecked): CGAS, DDX41, BTK, TBK1, SOD1, IRF3, C9orf72, PANX1

Caption: Mitochondria are the main origin of cytosolic DNA in ALS due to increased oxidative stress caused by abnormal TDP-43 and mutant SOD1 leading to mitochondrial dysfunction. The release of cytosolic DNA further triggers the cGAS-STING pathway to exert an inflammatory response characterized by the production of IFN-I and activation of NF-κB activation. These effects can be propagated to neighboring cells through the transportation of cGAMP and NF-κB components via CX36 and PANX1, respectively.
